Pathway figure: Diagrammatic presentation shows how Notch and TGFB signaling pathway involved at each pathogenic stage of HBV infection
Paper: Analysis of Notch and TGF-β Signaling Expression in Different Stages of Disease Progression During Hepatitis B Virus Infection. Nirupama Trehanpati, et al. Clin Transl Gastroenterol. 2012 Oct;3(10):e23. PMC3491533, F8
Possible Homo sapiens genes, matched automatically to the figure's text: CD4, NDUFA13, FOXP3

Caption: Diagrammatic presentation shows how Notch and TGF-β signaling pathway involved at each pathogenic stage of HBV infection. Signaling gene sets were activated in periphery of acute HBV (AVH-B)-infected patients, which were attenuated during the chronic stage of infection and again activated during cirrhosis and end stage of liver disease.
